himbacine
Danio rerio, Comparative Toxicogenomics Database, MeSH C048172

Interactions in context:
- himbacine binds to and results in decreased activity of CHRM2A protein (PMID 12411408)
